Base (cpd11730) in ModelSEED biochemistry

Synonyms: Base1; Base2; Nucleobase

KEGG C00701

Consumed in:
- Thymidine + Base <=> Thymine + 2-Deoxy-D-ribosyl-base (rxn06247, EC 2.4.2.6)
- Thymidine + Base <=> Thymine + Deoxynucleoside (rxn39363)